Pancreatic cancer pathway diagram page
Disease pathways at the Rat Genome Database Pathway Portal: genes in context—a network approach to understanding the molecular mechanisms of disease. Victoria Petri, et al. Hum Genomics. 2014;8(1):17-17. PMC4191248, F2

Pancreatic cancer pathway diagram page. The interactive pathway diagram page for the ‘pancreatic cancer pathway’. The altered pathways implicated in the condition are shown as gray rectangles, and they link to their respective ontology report pages. Culprit genes within each pathway are shown color-coded (the default color is red). The icon for the microRNAs (miRNAs) potentially implicated in the condition links to a page where several miRNAs are listed with additional links and references. The disease icon links to the Cancer Disease Portal in RGD.

Candidate Homo sapiens genes, from OCR of the figure and alias matching: PTEN, EGF, TGFA, GLI1, KRAS, AKT2, ANO7
